Protoporphyrin-IX biosynthesis in Saccharopolyspora erythraea (strain ATCC 11635 / DSM 40517 / JCM 4748 / NBRC 13426 / NCIMB 8594 / NRRL 2338)

Class: Porphyrin-containing compound metabolism

Sub-pathway: 5-aminolevulinate from L-glutamyl-tRNA(Glu)
Step 1 of 2: Glutamyl-tRNA reductase, gene hemA (SACE_6946), UniProt A4FPY4, EC 1.2.1.70
  (S)-4-amino-5-oxopentanoate + tRNA(Glu) + NADP(+) = L-glutamyl-tRNA(Glu) + NADPH + H(+) [RHEA:12344]
  Function: Catalyzes the NADPH-dependent reduction of glutamyl-tRNA(Glu) to glutamate 1-semialdehyde (GSA).
  Evidence for the pathway: by sequence model
Step 2 of 2: Glutamate-1-semialdehyde 2,1-aminomutase, gene hemL (SACE_6935), UniProt A4FPX3, EC 5.4.3.8
  (S)-4-amino-5-oxopentanoate = 5-aminolevulinate [RHEA:14265]
  Cofactors: pyridoxal 5'-phosphate
  Location: Cytoplasm
  Evidence for the pathway: by sequence model

Sub-pathway: coproporphyrinogen-III from 5-aminolevulinate
Step 4 of 4: Uroporphyrinogen decarboxylase, gene hemE (SACE_1836), UniProt A4FAS3, EC 4.1.1.37
  uroporphyrinogen III + 4 H(+) = coproporphyrinogen III + 4 CO2 [RHEA:19865]
  Location: Cytoplasm
  Function: Catalyzes the decarboxylation of four acetate groups of uroporphyrinogen-III to yield coproporphyrinogen-III.
  Evidence for the pathway: by sequence model
